methyl(acetoxymethyl)nitrosamine
Homo sapiens, Comparative Toxicogenomics Database, MeSH C014659

Methyl(acetoxymethyl)nitrosamine results in decreased expression of protein:
- CXCL8 (PMID 15762874)
